MicroRNAs in Kawasaki disease: An update on diagnosis, therapy and monitoring
MicroRNAs in Kawasaki disease: An update on diagnosis, therapy and monitoring. Yiyi Xiong, et al. Front Immunol. 2022;13:1016575. PMC9638168, F2

The role of miRNAs in regulation of Kawasaki disease. Recent studies have revealed that miRNAs could play important part in regulation of Kawasaki disease. On one hand, miRNAs involve in the regulation of adaptive immunity, which predominantly affected the progression and prognosis of KD. On the other hand, miRNAs remarkably affected the inflammation response of KD. Besides, miRNAs affected the vascular endothelial dysfunction process via influencing related signaling pathway. All these SOCS-1, Suppressor of cytokine signaling; STAT5, signal transducer and activator of transcription 5; KLF4, Krüppel-like factor 4; VSMC, vascular smooth muscle cell; PPP2CA, Protein Phosphatase 2 Catalytic Subunit Alpha; Bcl2, B-cell lymphoma-2;Bax, Bcl2 associated X protein; IGF1R, growth factor type-1 receptor;MKK7, MAP kinase kinase 7; MAPK, mitogen-activated protein kinase; HUVEC, Human Umbilical Vein Endothelial Cell; CTGF, Connective tissue growth factor; Smad7; Endomt, Endothelial-to-mesenchymal transition; PDGFRβ, platelet-derived growth factor receptor β; TMEM9B, Transmembrane protein 9B; BMPR1A, Bone morphogenetic protein receptor 1A; Foxp3, Forkhead box protein 3; TGF-β, transforming growth factor-β;TNF-α, Tumor necrosis factor-α;IL-10, interleukin-17;IL-6, interleukin-6;IL-6ST, interleukin 6 cytokine family signal transducer;THP-1, Tohoku Hospital Pediatrics-1;NF-κB, nuclear factor kappa-B; STAT3, signal transducer and activator of transcription-3.

Text mining of the figure suggests these Homo sapiens genes: STAT3, ABO, TMEM9B, PDGFRB, IL6ST, MIR575, MMP9, TIMP3, PPP2CA, BAX, SMAD6, SMAD7, MAK, KLF4
Text mining of the figure suggests these Mus musculus genes: Stat3, Abo, Tmem9b, Pdgfrb, Il6st, Mmp9, Timp3, Ppp2ca, Bax, Smad6, Smad7, Mak, Klf4
